NAD(+) biosynthesis in Escherichia fergusonii (strain ATCC 35469 / DSM 13698 / CCUG 18766 / IAM 14443 / JCM 21226 / LMG 7866 / NBRC 102419 / NCTC 12128 / CDC 0568-73)

Class: Cofactor biosynthesis

Sub-pathway: nicotinate D-ribonucleotide from nicotinate
Step 1 of 1: Nicotinate phosphoribosyltransferase, gene pncB (EFER_1075), UniProt B7LNU8, EC 6.3.4.21
  5-phospho-alpha-D-ribose 1-diphosphate + nicotinate + ATP + H2O = nicotinate beta-D-ribonucleotide + ADP + phosphate + diphosphate [RHEA:36163]
  Function: Catalyzes the synthesis of beta-nicotinate D-ribonucleotide from nicotinate and 5-phospho-D-ribose 1-phosphate at the expense of ATP.
  Evidence for the pathway: by sequence model

Sub-pathway: deamido-NAD(+) from nicotinate D-ribonucleotide
Step 1 of 1: Probable nicotinate-nucleotide adenylyltransferase, gene nadD (EFER_2467), UniProt B7LLH4, EC 2.7.7.18
  nicotinate beta-D-ribonucleotide + ATP + H(+) = deamido-NAD(+) + diphosphate [RHEA:22860]
  Function: Catalyzes the reversible adenylation of nicotinate mononucleotide (NaMN) to nicotinic acid adenine dinucleotide (NaAD).
  Evidence for the pathway: by sequence model

Sub-pathway: NAD(+) from deamido-NAD(+) (ammonia route)
Step 1 of 1: NH(3)-dependent NAD(+) synthetase, gene nadE (EFER_1327), UniProt B7LQ52, EC 6.3.1.5
  deamido-NAD(+) + NH4(+) + ATP = AMP + diphosphate + NAD(+) + H(+) [RHEA:21188]
  Evidence for the pathway: by sequence model

Sub-pathway: quinolinate from iminoaspartate
Step 1 of 1: Quinolinate synthase, gene nadA (EFER_2360), UniProt B7LKL5, EC 2.5.1.72
  iminosuccinate + dihydroxyacetone phosphate => quinolinate + phosphate + 2 H2O + H(+) [RHEA:25888]
  Cofactors: [4Fe-4S] cluster
  Location: Cytoplasm
  Function: Catalyzes the condensation of iminoaspartate with dihydroxyacetone phosphate to form quinolinate.
  Evidence for the pathway: by sequence model
